Ortholog: uncharacterized protein
KEGG ortholog K07164

[Functional classification]
  KEGG Orthology (KO) > Not Included in Pathway or Brite > Poorly characterized > Function unknown

[Genes in model organisms]
  Mycobacterium tuberculosis H37Rv: Rv2229c

[Cross-references]
  COG: COG1579
